Category: Protease
Organism: Homo sapiens
Source: Adhesome, mainclass

Members (4):
- CAPN1, CAPN2, CASP8, MMP14